Organism: Chlorobaculum parvum (strain DSM 263 / NCIMB 8327) (Chlorobium vibrioforme subsp. thiosulfatophilum)

Sub-pathway: (R)-pantoate from 3-methyl-2-oxobutanoate
Step 1 of 2: 3-methyl-2-oxobutanoate hydroxymethyltransferase, gene panB (Cpar_0815), UniProt B3QMS8, EC 2.1.2.11
  (6R)-5,10-methylene-5,6,7,8-tetrahydrofolate + 3-methyl-2-oxobutanoate + H2O = 2-dehydropantoate + (6S)-5,6,7,8-tetrahydrofolate [RHEA:11824]
  Cofactors: Mg(2+)
  Location: Cytoplasm
  Evidence for the pathway: by sequence model

Sub-pathway: beta-alanine from L-aspartate
Step 1 of 1: Aspartate 1-decarboxylase, gene panD (Cpar_1782), UniProt B3QQH1, EC 4.1.1.11
  L-aspartate + H(+) = beta-alanine + CO2 [RHEA:19497]
  Cofactors: pyruvate
  Location: Cytoplasm
  Evidence for the pathway: by sequence model

Sub-pathway: (R)-pantothenate from (R)-pantoate and beta-alanine
Step 1 of 1: Pantothenate synthetase, gene panC (Cpar_0541), UniProt B3QM10, EC 6.3.2.1
  (R)-pantoate + beta-alanine + ATP = (R)-pantothenate + AMP + diphosphate + H(+) [RHEA:10912]
  Location: Cytoplasm
  Evidence for the pathway: by sequence model

Pathway: (R)-pantothenate biosynthesis (cofactor biosynthesis) in Chlorobaculum parvum (strain DSM 263 / NCIMB 8327) (Chlorobium vibrioforme subsp. thiosulfatophilum).
